Molecular pathways in embryogenesis of the liver
Different approaches for transformation of mesenchymal stem cells into hepatocyte-like cells. Afsoon Afshari, et al. Stem Cell Res Ther. 2020;11:54. PMC7007672, F3

Molecular pathways in embryogenesis of the liver. Production of the liver parenchymal cells starts from the anterior part of the primary liver bud. FGF from cardiac mesoderm and BMP, which is mediated by SMAD4, interfere in hepatic induction through RAS/MAP kinase pathway and BMP signaling. GATA4 regulates expression of the secreted BMP4, which is highly expressed in the STM mesenchymal cells at the 8-somite stage. At early somite stages WNT signaling acts around 7–11 somites to repress the expression of Hhex. At around 21 somites, the matrix surrounding the basal surface of the epithelium is degraded, and E-cadherin expression is downregulated in the hepatic cells by the action of MMPs. GATA4 and/or GATA6 cause hepatoblast development by transactivating the Hhex promoter. Around 25 somites, Onecut-1 and Onecut-2 are redundantly essential for hepatoblast migration. Prox1 also promotes hepatoblast proliferation and migration from the primary liver bud. Tbx3 normally promotes a hepatocyte fate and represses a cholangiocyte fate through the expression of Hnf4a and c/EBPa. FGF fibroblast growth factor, HNF hepatocyte nuclear factor, BMP bone morphogenetic protein, Fox A Fork-head box protein A, Hhex hematopoietically expressed homeobox, STM septum transversum, MMPs matrix metalloproteinases, c/EBPa CCAAT-enhancer-binding proteins, Tbx3 T-Box 3, Prox1 prospero-related homeobox transcription factor

Text mining of the figure suggests these Homo sapiens genes: TBX3, CDH1, ONECUT2, CEBPA, HNF4A, HHEX, PROX1, SMAD4, GATA4
Text mining of the figure suggests these Mus musculus genes: Tbx3, Cdh1, Onecut2, Cebpa, Hnf4a, ras, Hhex, Prox1, stm, Smad4, Gata4
